MNXR153546: Ferric 2,3-dihydroxybenzoylserine transport via ABC system (periplasm)

Reaction: H(+) [side 1] + ADP [side 1] + Ferric 2,3-dihydroxybenzoylserine [side 1] + phosphate [side 1] = ATP [side 1] + Ferric 2,3-dihydroxybenzoylserine [side 2] + H2O [side 1]
Mass and charge balanced. Transport between compartments.
Compounds:
- H(+) (MNXM1; mnx:PROTON), H, charge 1, SMILES [H+]
- ADP (MNXM40333; chebi:456216), C10H12N5O10P2, charge -3, SMILES NC1=NC=NC2=C1N=CN2[C@@H]1O[C@H](COP(=O)([O-])OP(=O)([O-])[O-])[C@@H](O)[C@H]1O
- Ferric 2,3-dihydroxybenzoylserine (MNXM727045; biggM:fe3dhbzs), C10H10FeNO6, charge 1, SMILES O=C(NC(CO)C(=O)[O-])C1=C(O)C(O)=CC=C1.[Fe+2]
- phosphate (MNXM9; chebi:43474), HO4P, charge -2, SMILES [H]OP(=O)([O-])[O-]
- ATP (MNXM3; chebi:30616), C10H12N5O13P3, charge -4, SMILES NC1=NC=NC2=C1N=CN2[C@@H]1O[C@H](COP(=O)([O-])OP(=O)([O-])OP(=O)([O-])[O-])[C@@H](O)[C@H]1O
- H2O (WATER; mnx:WATER), H2O, charge 0, SMILES [H]O[H]

The same reaction in each source database:
- BiGG FE3DHBZSabcpp (Ferric 2,3-dihydroxybenzoylserine transport via ABC system (periplasm)): ADP C10H12N5O10P2 [cytosol] + Ferric 2,3-dihydroxybenzoylserine [cytosol] + H+ [cytosol] + Phosphate [cytosol] = ATP C10H12N5O13P3 [cytosol] + H2O H2O [cytosol] + Ferric 2,3-dihydroxybenzoylserine [periplasm]
